Organism: Homo sapiens
Modification: phosphorylation

Substrates and sites (the sources may list a subunit or partner of the modifying enzyme):
- ARFIP1: Ser100 [PhosphoSite]
- CIB1: Ser78 [PhosphoSite]
- CTTN: Ser298 [PhosphoSite]
- HDAC5: Ser259 [SIGNOR; PMID 18692497]; Ser498 [PhosphoSite, SIGNOR; PMID 18692497]; Ser499 [HPRD, PhosphoSite, phosphoELM]
- HDAC7: Ser155 [SIGNOR; PMID 18692497]; Ser181 [PhosphoSite]; Ser358 [SIGNOR; PMID 18692497]
- IFNAR1: Ser535 [PhosphoSite]
- ITGB4: Thr1736 [PhosphoSite]
- MARK2: Ser400 [PhosphoSite]
- MFF: Ser155 [SIGNOR; PMID 34010649]; Ser172 [PhosphoSite, SIGNOR; PMID 34010649]; Ser275 [SIGNOR; PMID 34010649]
- PAK4: Ser99 [PhosphoSite]
- PI4KB: Ser294 [PhosphoSite, SIGNOR; PMID 16912074]
- PKD2: Ser801 [PhosphoSite, SIGNOR; PMID 20881056]
- [this protein]: Ser876 [HPRD, KEA, PhosphoSite, RLIMS-P, SIGNOR, phosphoELM; PMID 11062248, 18691976, 12058027, 23562655, 25266776]
- RIN1: Ser292 [PhosphoSite]
- SET: Ser171 [PhosphoSite]
- SSH1: Ser937 [HPRD, PhosphoSite, SIGNOR, phosphoELM; PMID 21525957]; Ser978 [PhosphoSite, RLIMS-P, SIGNOR, Sparser, phosphoELM; PMID 24840177, 21832093]
- VASP: Ser157 [PhosphoSite]; Ser239 [PhosphoSite]; Ser322 [PhosphoSite, Sparser; PMID 26336132]

Enzyme: PRKD2
Protein name: Serine/threonine-protein kinase D2